Rhodoquinone Biosynthesis (MetaCyc pathway class)

ModelSEED biochemistry holds 2 reactions in this class.

Broader classes: Quinol and Quinone Biosynthesis; Cofactor, Prosthetic Group, Electron Carrier, and Vitamin Biosynthesis

Pathways whose reactions all fall in this class (2):
- rhodoquinone-10 biosynthesis (1 reactions)
- rhodoquinone-9 biosynthesis (1 reactions)